Pathway figure: Dissection of the apparent clearance (CL/F) formula to describe all possible influencing parameters
Paper: A Strategy to Refine the Phenotyping Approach and Its Implementation to Predict Drug Clearance: A Physiologically Based Pharmacokinetic Simulation Study. Jeffry Adiwidjaja, et al. CPT Pharmacometrics Syst Pharmacol. 2018 Dec;7(12):798-808. PMC6310868, Figure 5

Caption: Dissection of the apparent clearance (CL/F) formula to describe all possible influencing parameters. The CL int equation is based on the well‐stirred hepatic liver model and FG is estimated using the QGut model. A, surface area of the small intestine; B/P, blood to plasma ratio; CL int, hepatic intrinsic clearance; CL int,G, intestinal intrinsic clearance; fa, fraction of drug absorbed from the intestinal tract; fm, fraction of drug metabolized through particular metabolic pathway; fuG, fraction of drug unbound in enterocytes; fup, fraction of drug unbound in plasma; FG and FH, fraction that escapes the intestinal and hepatic first‐pass metabolism, respectively; Peff, the effective intestinal permeability; QGut, the gut blood flow rate; QH, hepatic blood flow rate; Qvilli, the villous blood flow rate.
